YCL048W-A (SGD:S000087203)
Organism: Saccharomyces cerevisiae S288C
Type: Gene Ontology causal activity model

Annotated activities:
- YCL048W-A has no recorded molecular function [GO_REF:0000015]
- YCL048W-A has no recorded biological process [GO_REF:0000015]
Other statements:
- YCL048W-A (located in cell periphery) [PMID 26928762]
- YCL048W-A (located in fungal-type vacuole) [PMID 26928762]